KIAA1217
Signalling relations curated in SPIKE. Organism: Homo sapiens.

Interacts with: EXOSC5 (IP) [PMID 16189514]; GCC1 (IP) [PMID 16189514, 16713569]; NCK2 (IP) [PMID 16189514, 16713569]; SORBS3 (Y2H) [PMID 16189514, 17145710]; TEX11 (IP) [PMID 16189514, 16713569]; KRT15 (IP) [PMID 16189514]; FXR2 (IP) [PMID 16189514, 16713569]; PHPT1 (IP) [PMID 16713569]